Automatic matches of the figure's words to Homo sapiens gene names (unchecked): NFKB1, ENDOG, CNTN2, ACTB, ACTC1, ACTG2, ACTA1, ACTA2, ACTG1

Caption: HTLV-1-infected T-cells express the transactivator Tax that upregulates Fascin expression via the NF-κB signaling pathway. Not only Tax-induced Fascin, but also endogenous (endog.) Fascin is required for virus release and cell-to-cell transmission. Beyond, adhesion of infected cells occurs Fascin-dependently, which may favor dissemination of infected cells in vivo. Functionally, Fascin makes room for gag clusters reminiscent of viral biofilms at the virological synapse (VS) and Fascin-containing short-distance membrane extensions clutch uninfected T-cells. Additionally, Fascin localizes with gag in long-distance connections between chronically infected and newly infected T-cells. A “mini VS” may be shaped at the tip of the long-distance connection towards the target cell. Overall, Fascin seems to be important for the transport of viral proteins to foster polarized budding, virus release and cell-to-cell transmission of HTLV-1.
Paper: The Tax-Inducible Actin-Bundling Protein Fascin Is Crucial for Release and Cell-to-Cell Transmission of Human T-Cell Leukemia Virus Type 1 (HTLV-1). Christine Gross, et al. PLoS Pathog. 2016 Oct;12(10):e1005916. PMC5077169, F8
Pathway figure: The Tax-Inducible Actin-Bundling Protein Fascin Is Crucial for Release and Cell-to-Cell Transmission of Human T-Cell Leukemia Virus Type 1 (HTLV-1)
